A drug

## Properties
  Formula: C16H19ClN2. C4H4O4
  Exact mass: 390.1346
  Mol weight: 390.86

## Efficacy
  Antiallergic, H1 receptor antagonist

## Targets
  HRH1

## Pathways of the targets
  Neuroactive ligand-receptor interaction (hsa04080)
  Inflammatory mediator regulation of TRP channels (hsa04750)

## Class
  Anti-allergic agent
  DG01557  Histamine receptor antagonist
  DG01482  Histamine receptor H1 antagonist

This drug is Chlorpheniramine maleate (JP19/USP).
KEGG drug D00665
Also called: Chlor-trimeton (TN); Teldrin (TN)

## Classification
  Anatomical Therapeutic Chemical (ATC) classification > R RESPIRATORY SYSTEM > R06 ANTIHISTAMINES FOR SYSTEMIC USE > R06A ANTIHISTAMINES FOR SYSTEMIC USE > R06AB Substituted alkylamines > R06AB04 Chlorphenamine
  Therapeutic category of drugs in Japan > 4  Agents affecting cellular function > 44  Allergic agents > 441  Antihistamines > 4419  Others
  Classification of Japanese OTC drugs > Agents for nervous and sensory systems > 01 Cold remedy (oral use)
  Classification of Japanese OTC drugs > Agents for nervous and sensory systems > 06 Antivertigo drugs (incl. motion/morning sickness remedies)
  Classification of Japanese OTC drugs > Agents for  urogenital organs and anus > 30 Hemorrhoid drugs for external use
  Classification of Japanese OTC drugs > Allergic agents > 52 Antihistamine based drugs
  Classification of Japanese OTC drugs > Agents for integumentary system > 57 Analgesic, antipruritic, astringent, and anti-inflammatory remedies (incl. gel patches)
  Classification of Japanese OTC drugs > Agents for ophthalmologic use > 64 Allergy eye drops
  Classification of Japanese OTC drugs > Agents for ophthalmologic use > 67 Eyewash
  Classification of Japanese OTC drugs > Agents for otolaryngologic use > 69 Oral medicine for nasal inflammation
  Classification of Japanese OTC drugs > Agents for otolaryngologic use > 70 Nasal sprays for inflammation
  Risk category of Japanese OTC drugs > Second-class OTC drugs > Inorganic and organic chemicals > Chlorphenamine
  Risk category of Japanese OTC drugs > Third-class OTC drugs > Inorganic and organic chemicals > Chlorphenamine
  Drug groups > Anti-allergic agent > DG01557  Histamine receptor antagonist > DG01482  Histamine receptor H1 antagonist > DG01099  Chlorphenamine
  Target-based classification of drugs > G Protein-coupled receptors > Rhodopsin family > Histamine > HRH1
  Drugs listed in the Japanese Pharmacopoeia > Chemicals
  Rx-to-OTC switch list in the USA [br08315.html]

## Comment
  Same as: C07780
  Therapeutic category: 4419
  ATC code: R06AB04
  Chemical structure group: DG01099
  Product (DG01099): D00665<JP>
  Product (mixture): D04044<JP> D04313<JP> D11075<US> D12312<US>

## Cross-references
  CAS: 113-92-8
  PubChem: 7847731
  ChEBI: 3645
  LigandBox: D00665
  J-GLOBAL: J237.304A
